Left side:
- L-glutamine [L-glutamine zwitterion]: CHEBI:58359; formula C5H10N2O3, charge 0; SMILES NC(=O)CC[C@H]([NH3+])C(=O)[O-]
- L-alanine [L-alanine zwitterion]: CHEBI:57972; formula C3H7NO2, charge 0; SMILES C[C@H]([NH3+])C(=O)[O-]
- ATP [ATP(4−)]: CHEBI:30616; formula C10H12N5O13P3, charge -4; SMILES Nc1ncnc2c1ncn2[C@@H]1O[C@H](COP(=O)([O-])OP(=O)([O-])OP(=O)([O-])[O-])[C@@H](O)[C@H]1O
Right side:
- L-alanyl-L-glutamine [Ala-Gln zwitterion]: CHEBI:74387; formula C8H15N3O4, charge 0; SMILES C[C@H]([NH3+])C(=O)N[C@@H](CCC(N)=O)C(=O)[O-]
- ADP [ADP(3−)]: CHEBI:456216; formula C10H12N5O10P2, charge -3; SMILES Nc1ncnc2c1ncn2[C@@H]1O[C@H](COP(=O)([O-])OP(=O)([O-])[O-])[C@@H](O)[C@H]1O
- phosphate [hydrogenphosphate]: CHEBI:43474; formula HO4P, charge -2; SMILES O=P([O-])([O-])O
- H(+) [hydron]: CHEBI:15378; formula H, charge 1; SMILES [H+]
Reaction SMILES (left to right): NC(=O)CC[C@H]([NH3+])C(=O)[O-].C[C@H]([NH3+])C(=O)[O-].NC1=NC=NC2=C1N=CN2[C@@H]1O[C@H](COP(=O)([O-])OP(=O)([O-])OP(=O)([O-])[O-])[C@@H](O)[C@H]1O>>C[C@H]([NH3+])C(=O)N[C@@H](CCC(N)=O)C(=O)[O-].NC1=NC=NC2=C1N=CN2[C@@H]1O[C@H](COP(=O)([O-])OP(=O)([O-])[O-])[C@@H](O)[C@H]1O.O=P([O-])([O-])O.[H+]
Status: approved, chemically balanced.

Enzymes curated in Swiss-Prot (1 proteins, 1 organisms):
- Uncinocarpus reesii (strain UAMH 1704) (Gymnoascus siglerae): uncJ, ATP-grasp enzyme uncJ (C4JF81; physiological direction left-to-right; experimental; PMID:40387549)

Literature: PMID:40387549

These participants make up RHEA:85751: L-glutamine + L-alanine + ATP = L-alanyl-L-glutamine + ADP + phosphate + H(+)
